yvfR to yvfS operon
Bacillus subtilis 168, SubtiWiki

Genes in order:
1. yvfR (BSU_34090): ABC transporter (ATP-binding protein)
2. yvfS (BSU_34080): ABC transporter (transmembrane subunit)

Transcription activation: desR, yvfu
